CP 320626
Oryctolagus cuniculus, Comparative Toxicogenomics Database, MeSH C412544

Interactions in context:
- Adenosine Monophosphate affects the reaction [CP 320626 inhibits the reaction [[PYGM protein results in increased reduction of sodium arsenate] which results in increased chemical synthesis of arsenite]] (PMID 17693424)
- CP 320626 inhibits the reaction [[PYGM protein results in increased reduction of sodium arsenate] which results in increased chemical synthesis of arsenite] (PMID 17693424)
- Glucose promotes the reaction [CP 320626 inhibits the reaction [[PYGM protein results in increased reduction of sodium arsenate] which results in increased chemical synthesis of arsenite]] (PMID 17693424)
